Reaction: Protein + ADP + phosphate = L-alanine + L-leucine + L-histidine + L-asparagine + L-proline + L-lysine + L-aspartate + L-threonine + L-valine + glycine + L-glutamine + ATP + L-isoleucine + L-serine + L-cysteine + L-methionine + L-arginine + L-glutamate + L-tryptophan + L-phenylalanine + L-tyrosine + H2O
Not balanced or not checked.
Compounds:
- Protein (MNXM1092426; biggM:PROTEIN)
- ADP (MNXM40333; chebi:456216), C10H12N5O10P2, charge -3, SMILES NC1=NC=NC2=C1N=CN2[C@@H]1O[C@H](COP(=O)([O-])OP(=O)([O-])[O-])[C@@H](O)[C@H]1O
- phosphate (MNXM9; chebi:43474), HO4P, charge -2, SMILES [H]OP(=O)([O-])[O-]
- L-alanine (MNXM1105732; chebi:57972), C3H7NO2, charge 0, SMILES C[C@H]([NH3+])C(=O)[O-]
- L-leucine (MNXM1106761; chebi:57427), C6H13NO2, charge 0, SMILES CC(C)C[C@H]([NH3+])C(=O)[O-]
- L-histidine (MNXM1107769; chebi:57595), C6H9N3O2, charge 0, SMILES [NH3+][C@@H](CC1=CNC=N1)C(=O)[O-]
- L-asparagine (MNXM1107821; chebi:58048), C4H8N2O3, charge 0, SMILES NC(=O)C[C@H]([NH3+])C(=O)[O-]
- L-proline (MNXM114; chebi:60039), C5H9NO2, charge 0, SMILES O=C([O-])[C@@H]1CCC[NH2+]1
- L-lysine (MNXM1364268; chebi:32551), C6H15N2O2, charge 1, SMILES [NH3+]CCCC[C@H]([NH3+])C(=O)[O-]
- L-aspartate (MNXM1364497; chebi:29991), C4H6NO4, charge -1, SMILES [NH3+][C@@H](CC(=O)[O-])C(=O)[O-]
- L-threonine (MNXM142; chebi:57926), C4H9NO3, charge 0, SMILES C[C@@H](O)[C@H]([NH3+])C(=O)[O-]
- L-valine (MNXM199; chebi:57762), C5H11NO2, charge 0, SMILES CC(C)[C@H]([NH3+])C(=O)[O-]
- glycine (MNXM29; chebi:57305), C2H5NO2, charge 0, SMILES [NH3+]CC(=O)[O-]
- L-glutamine (MNXM37; chebi:58359), C5H10N2O3, charge 0, SMILES NC(=O)CC[C@H]([NH3+])C(=O)[O-]
- ATP (MNXM3; chebi:30616), C10H12N5O13P3, charge -4, SMILES NC1=NC=NC2=C1N=CN2[C@@H]1O[C@H](COP(=O)([O-])OP(=O)([O-])OP(=O)([O-])[O-])[C@@H](O)[C@H]1O
- L-isoleucine (MNXM728337; chebi:58045), C6H13NO2, charge 0, SMILES CC[C@H](C)[C@H]([NH3+])C(=O)[O-]
- L-serine (MNXM737787; chebi:33384), C3H7NO3, charge 0, SMILES [NH3+][C@@H](CO)C(=O)[O-]
- L-cysteine (MNXM738068; chebi:35235), C3H7NO2S, charge 0, SMILES [NH3+][C@@H](CS)C(=O)[O-]
- L-methionine (MNXM738804; chebi:57844), C5H11NO2S, charge 0, SMILES CSCC[C@H]([NH3+])C(=O)[O-]
- L-arginine (MNXM739527; chebi:32682), C6H15N4O2, charge 1, SMILES NC(=[NH2+])NCCC[C@H]([NH3+])C(=O)[O-]
- L-glutamate (MNXM741173; chebi:29985), C5H8NO4, charge -1, SMILES [NH3+][C@@H](CCC(=O)[O-])C(=O)[O-]
- L-tryptophan (MNXM741553; chebi:57912), C11H12N2O2, charge 0, SMILES [NH3+][C@@H](CC1=CNC2=C1C=CC=C2)C(=O)[O-]
- L-phenylalanine (MNXM741664; chebi:58095), C9H11NO2, charge 0, SMILES [NH3+][C@@H](CC1=CC=CC=C1)C(=O)[O-]
- L-tyrosine (MNXM76; chebi:58315), C9H11NO3, charge 0, SMILES [NH3+][C@@H](CC1=CC=C(O)C=C1)C(=O)[O-]
- H2O (WATER; mnx:WATER), H2O, charge 0, SMILES [H]O[H]

The same reaction in each source database:
- BiGG: ADP C10H12N5O10P2 + Phosphate + Protein = L-Alanine + L-Arginine + L-Asparagine + L-Aspartate + ATP C10H12N5O13P3 + L-Cysteine + L-Glutamine + L-Glutamate + Glycine + H2O H2O + L-Histidine + L-Isoleucine + L-Leucine + L-Lysine + L-Methionine + L-Phenylalanine + L-Proline + L-Serine + L-Threonine + L-Tryptophan + L-Tyrosine + L-Valine

Names: PROTEIN 1

Source identifiers: BiGG PROTEIN_1
MetaNetX MNXR162360
